Organism: Homo sapiens

Ligands in cell-cell communication lists:
- IL17B (Interleukin-17B): listed by Baccin 2019 (via LIANA), CellChatDB (via LIANA), CellChatDB v2, CellTalkDB, Cellinker (via LIANA), ConnectomeDB2025, Guide to Pharmacology (via LIANA), ICELLNET (via LIANA), ICELLNET v2, Kirouac 2010 (via LIANA), LIANA consensus, LRdb, NicheNet v1, NicheNet v2, OmniPath ligrecextra, Qiao 2014, Ramilowski 2015, connectomeDB2020, iTALK; IL17 signalling; secreted signaling; KEGG: hsa04060; Cytokine: IL17 family; secreted ligand; literature supported; stimulation; cytokine; PMID 24011563, 10749887, 11058597
- IL25 (Interleukin-25): listed by CellTalkDB, ConnectomeDB2025, Guide to Pharmacology (via LIANA), HPMR (via LIANA), ICELLNET (via LIANA), ICELLNET v2, LRdb, NicheNet v1, NicheNet v2, OmniPath ligrecextra, Qiao 2014, Ramilowski 2015, connectomeDB2020, iTALK; Cytokine: IL17 family; secreted ligand; literature supported; stimulation; cytokine; PMID 24011563, 11058597, 35863378, 19838198
- interleukin 17B (IL17B): listed by Kirouac 2010

Receptor: IL17RB
Protein name: Interleukin-17 receptor B